Organism: Pseudoalteromonas atlantica T6c
Source: RegPrecise 3
Regulator type: RNA regulatory element
Size: 10 genes in 2 operons
Method: comparative genomics reconstruction; positions are relative to the first gene's start codon

Regulated operons:
Operon omp_thi-ykoF-pnuT-PF01636
  Element: TAACTACCAAGGGGT... at -178 (score 63.6)
  omp_thi (Patl_1344): predicted thiamin-specific outer membrane transporter, TonB-dependent
  ykoF (Patl_1345): Thiamin/hydroxymethyl pyrimidine-binding YkoF, putative
  pnuT (Patl_1346): Predicted thiamin transporter PnuT
  PF01636 (Patl_1347): Putative thiamine kinase, PnuT-associated, THI-regulated
Operon thiC-thiO-thiS-thiG-thiDE-thiF
  Element: ACTCGCTCTCGGGGC... at -155 (score 69.5)
  thiC (Patl_1931): Thiamin biosynthesis protein ThiC
  thiO (Patl_1932): Glycine oxidase ThiO (EC 1.4.3.19)
  thiS (Patl_1933): Sulfur carrier protein ThiS
  thiG (Patl_1934): Thiazole biosynthesis protein ThiG
  thiDE (Patl_1935): Phosphomethylpyrimidine kinase (EC 2.7.4.7) / Thiamin-phosphate pyrophosphorylase (EC 2.5.1.3)
  thiF (Patl_1936): Sulfur carrier protein adenylyltransferase ThiF/Rhodanese-like

Regulon: TPP regulon
Regulator family: RF00059
Regulog: TPP - Alteromonadales
